notoamide A biosynthetic gene cluster from Aspergillus sp. MF297-2 (MIBiG BGC0001084)

Organism: Aspergillus sp. MF297-2 (NCBI taxon 877550)
Biosynthetic class: NRPS, Type I; terpene, Hemiterpene (prenyltransferases ADM34136.1, ADM34139.1); other ('Alkaloid')
Locus: HM622670.1, positions 1293-42030. Evidence linking the locus to the compound: Gene expression correlated with compound production
Annotation: completeness complete, quality questionable.

Compounds
- notoamide A: C26H29N3O5, 463.2107 Da; SMILES CC1(C)[C@@H]2C[C@]34CCCN3C(=O)[C@@]2(C[C@@]11C(=O)N(O)C2=C1C=CC1=C2C=CC(C)(C)O1)NC4=O; bioactivity: cytotoxic, inhibitor; database ids npatlas:NPA04681

Assembly line
Module 1 on ADM34138.1 (NRPS type1): condensation (LCL) - adenylation selecting proline [Structure-based inference]
Module 2 on ADM34138.1 (NRPS type1): condensation (LCL) - adenylation selecting tryptophan [Structure-based inference; Homology]

Genes, in cluster order
- ADM34134.1: NmrA family protein. predicted role: other
- ADM34135.1: FAD binding domain protein. predicted role: other
- ADM34136.1: aromatic prenyl-transferase. predicted role: biosynthetic; domains dmat
- ADM34137.1: oxidoreductase. predicted role: biosynthetic, additional
- ADM34138.1: non-ribosomal peptide synthetase. predicted role: biosynthetic; domain order AMP-binding - PCP - Condensation_DCL - AMP-binding - PCP - Condensation_DCL
- ADM34139.1: aromatic prenyl-transferase. predicted role: biosynthetic; domains dmat
- ADM34140.1: P450. predicted role: biosynthetic, additional; domains p450
- ADM34141.1: P450. predicted role: biosynthetic, additional; domains p450
- ADM34142.1: FAD binding domain protein. predicted role: other
- ADM34143.1: hypothetical protein
- ADM34144.1: efflux pump. predicted role: transport
- ADM34145.1: trancriptional activator
- ADM34146.1: hypothetical protein
- ADM34147.1: dehydrogenase. predicted role: biosynthetic, additional; domain order PKS_ER
- ADM34148.1: short-chain dehydrogenase/reductase
- ADM34149.1: metallo-beta-lactamase domain protein. predicted role: biosynthetic, additional
- ADM34150.1: hypothetical protein
- ADM34151.1: hypothetical protein. predicted role: biosynthetic, additional

References: PMID 20722388